pathway: Phosphonate and phosphinate metabolism

ModelSEED model template for archaea, version 6. Each reaction is followed by the functional roles that bring it into a model.

H2O + Fosfonet => Phosphate + Acetate (rxn00228; conditional)
  requires: Phosphonoacetate hydrolase (EC 3.11.1.2)
Phosphoenolpyruvate <=> 3-Phosphonopyruvate (rxn00462; conditional)
  requires: Phosphoenolpyruvate phosphomutase (EC 5.4.2.9)
CTP + 2-Trimethylaminoethylphosphonate => PPi + CMP-2-trimethylaminoethylphosphonate (rxn01885; conditional)
CTP + Ciliatine => PPi + H+ + CMPciliatine (rxn02961; conditional)
L-Glutamate + 3-Phosphonopyruvate <=> 2-Oxoglutarate + Phosphonoalanine (rxn02844; conditional)
2 H+ + 3-Phosphonopyruvate => CO2 + Phosphonoacetaldehyde (rxn02845; conditional)
  requires: Phosphonopyruvate decarboxylase (EC 4.1.1.82)
H2O + Phosphonoacetaldehyde => Phosphate + H+ + Acetaldehyde (rxn00537; conditional)
  requires: Phosphonoacetaldehyde hydrolase (EC 3.11.1.1)
H2O2 + Ciliatine => Phosphate + H+ + Aminoethanol (rxn02962; conditional)
H2O + 3-Phosphonopyruvate => Phosphate + Pyruvate (rxn11734; conditional)
Pyruvate + Ciliatine <=> L-Alanine + Phosphonoacetaldehyde (rxn02900; conditional)
  requires: 2-aminoethylphosphonate:pyruvate aminotransferase (EC 2.6.1.37)
H2O + 3 ATP + 2 L-Alanine + N-Adpt => 3 PPi + 3 AMP + 6 H+ + N-Acetyldemethylphosphinothricin tripeptide (rxn13979; gapfilling)
Acetyl-CoA + Demethylphosphinothricin => CoA + N-Adpt (rxn14043; gapfilling)
H2O + 5-phospho-alpha-D-ribosyl 1,2-cyclic phosphate + H+ <=> Ribose 1,5-bisphosphate (rxn26447; conditional)
  requires: Phosphoribosyl 1,2-cyclic phosphodiesterase (EC 3.1.4.55)
ATP + MePn => Adenine + RPnTP (rxn26456; conditional)
  requires: Alpha-D-ribose 1-methylphosphonate 5-triphosphate synthase subunit PhnI (EC 2.7.8.37) AND Alpha-D-ribose 1-methylphosphonate 5-triphosphate synthase subunit PhnH (EC 2.7.8.37) AND Alpha-D-ribose 1-methylphosphonate 5-triphosphate synthase subunit PhnL (EC 2.7.8.37) AND Alpha-D-ribose 1-methylphosphonate 5-triphosphate synthase subunit PhnG (EC 2.7.8.37)
H2O + RPnTP => PPi + 2 H+ + PRPn (rxn26457; conditional)
  requires: Alpha-D-ribose 1-methylphosphonate 5-triphosphate diphosphatase (EC 3.6.1.63)